A lipid-related gene of Mus musculus (LIPID MAPS Proteome Database).

GO function: calcium ion binding (IEA); phospholipase A2 activity (IEA)
GO process: cholesterol homeostasis (IMP); lipid catabolic process (IEA); triglyceride homeostasis (IMP)
GO component: extracellular region (IEA)
Domains: Phospholipase A2 domain; Phospholipase A2, group XII secretory

The entry described above is Pla2g12b, phospholipase A2, group XIIB (Mus musculus).